Caption: Working model for the HSC-based therapeutic effect of ALI.
Paper: Hederasaponin C Alleviates Lipopolysaccharide-Induced Acute Lung Injury In Vivo and In Vitro Through the PIP2/NF-κB/NLRP3 Signaling Pathway. Shan Han, et al. Front Immunol. 2022;13:846384. PMC8913935, F11
Pathway figure: Hederasaponin C Alleviates Lipopolysaccharide-Induced Acute Lung Injury In Vivo and In Vitro Through the PIP2/NFKB/NLRP3 Signaling Pathway
